csgalnact2 (ZFIN:ZDB-GENE-030131-5186)
GO-CAM causal activity model. Organism: Danio rerio.

Annotated activities:
- csgalnact2 acts causally upstream of or within chondroitin sulfate proteoglycan biosynthetic process [PMID 22869369]
- csgalnact2 acts causally upstream of or within heparan sulfate proteoglycan biosynthetic process [PMID 22869369]